Pathway: L-leucine biosynthesis
Organism: Corynebacterium glutamicum (strain ATCC 13032 / DSM 20300 / JCM 1318 / BCRC 11384 / CCUG 27702 / LMG 3730 / NBRC 12168 / NCIMB 10025 / NRRL B-2784 / 534)

Class: Amino-acid biosynthesis

Sub-pathway: L-leucine from 3-methyl-2-oxobutanoate
Step 1 of 4: 2-isopropylmalate synthase, gene leuA (Cgl0248), UniProt P42455, EC 2.3.3.13
  3-methyl-2-oxobutanoate + acetyl-CoA + H2O = (2S)-2-isopropylmalate + CoA + H(+) [RHEA:21524]
  Cofactors: Mg(2+)
  Regulation: Inhibited by L-leucine, the pathway end product.
  Location: Cytoplasm
  Evidence for the pathway: experimental (PMID:8117072)
Step 2 of 4: 3-isopropylmalate dehydratase large subunit, gene leuC (Cgl1315), UniProt P58946, EC 4.2.1.33
  (2R,3S)-3-isopropylmalate = (2S)-2-isopropylmalate [RHEA:32287]
  Cofactors: [4Fe-4S] cluster
  Function: Catalyzes the isomerization between 2-isopropylmalate and 3-isopropylmalate, via the formation of 2-isopropylmaleate.
  Evidence for the pathway: by sequence model
Step 2 of 4: 3-isopropylmalate dehydratase small subunit, gene leuD (Cgl1316), UniProt Q8NQV7, EC 4.2.1.33
  (2R,3S)-3-isopropylmalate = (2S)-2-isopropylmalate [RHEA:32287]
  Function: Catalyzes the isomerization between 2-isopropylmalate and 3-isopropylmalate, via the formation of 2-isopropylmaleate.
  Evidence for the pathway: by sequence model
Step 3 of 4: 3-isopropylmalate dehydrogenase, gene leuB (Cgl1286), UniProt P94631, EC 1.1.1.85
  (2R,3S)-3-isopropylmalate + NAD(+) = 4-methyl-2-oxopentanoate + CO2 + NADH [RHEA:32271]
  Cofactors: Mg(2+), Mn(2+)
  Location: Cytoplasm
  Function: Catalyzes the oxidation of 3-carboxy-2-hydroxy-4-methylpentanoate (3-isopropylmalate) to 3-carboxy-4-methyl-2-oxopentanoate. The product decarboxylates to 4-methyl-2 oxopentanoate (By similarity).
